Text mining of the figure suggests these Homo sapiens genes: KCNQ2, RASGRP2, MAPK1, MAPK3
Text mining of the figure suggests these Mus musculus genes: ac, Kcnq2, Rasgrp2, Mapk1, Mapk3

Caption: Phosphoproteomic analyses revealed new phosphorylation signals downstream of dopamine receptors in emotional behaviors. (a) In D1R-MSN, the stimulation of D1R by dopamine increased intracellular cAMP concentrations through AC, and this is followed by the activation of PKA. PKA phosphorylates Rasgrp2 and Rap1gap to induce the activation of Rap1, which promotes the MAPK pathway. MAPK phosphorylates Kcnq2 to increase membrane excitability and phosphorylates Npas4 and MKL2 to facilitate the expression of the genes accounting for synaptic plasticity, consequently leading to rewarding behavior. (b) In D2R-MSN, a decreased dopamine concentration cancels the suppressive effects of D2R. The stimulation of A2AR without the inhibition of D2R increases intracellular cAMP concentrations through AC, and this is followed by the activation of PKA. PKA phosphorylates Rasgrp2 and Rap1gap to induce the activation of Rap1, which promotes the MAPK pathway involved in synaptic plasticity. Acetylcholine/M1R signaling activates PKC to promote the phosphorylation of Kcnq2, which is involved in membrane excitability. These changes consequently lead to aversive behavior. D1R, dopamine D1 receptor; MSN, medium spiny neuron; Gs, stimulatory G protein; AC, adenylate cyclase; cAMP, cyclic adenosine monophosphate; PKA, protein kinase A; Rap1gap, rap1 GTPase-activating protein; Rasgrp2, Ras guanyl releasing protein 2; MAPK1/3, mitogen-activated protein kinase 1/3; Npas4, neuronal Per Arnt Sim domain protein 4; MKL2, megakaryoblastic leukemia-2; M1R, muscarinic M1 receptor; A2AR, adenosine A2A receptor; Gq, Gq protein; PKC, protein kinase C; Kcnq2, potassium voltage-gated channel subfamily Q member 2; P, Phosphate.
Paper: Phosphorylation Signals Downstream of Dopamine Receptors in Emotional Behaviors: Association with Preference and Avoidance. Xinjian Zhang, et al. Int J Mol Sci. 2022 Oct;23(19):11643. PMC9570387, F3
Pathway figure: Phosphorylation Signals Downstream of Dopamine Receptors in Emotional Behaviors: Association with Preference and Avoidance
